Possible Homo sapiens genes, matched automatically to the figure's text: CD36, FLNB, FAP, ACTN4, ITGAV, CD59, FLNA, S100A8, PDGFRB, ITGB3, CD9, PRCP, VCL, EGFR, MYL12A, MYH9, PKM, ANXA5, SERPINE2, MYOF, GSN, ANXA2, P2RX4, EHD2, HSPB1, COL6A2, COL6A3

Caption: STRING analysis of integrin signaling pathways and response to wound healing pathways. To determine the protein-protein interactions of the (a) 19 proteins among a total of 252 proteins from the proteome profiling of MFSCC, which are integrin signaling proteins and (b) 36 proteins among a total of 252 proteins, which are response to wound healing pathway mediators, were analyzed using STRING database, version 10.5 (http://string-db.org), and evaluated using Cytoscape Software version: Cytoscape_v3.7.1 (https://www.cytoscape.org). Interactions were predicted with a high confidence level of 0.400.
Paper: Proteome Profiling of Membrane-Free Stem Cell Components by Nano-LS/MS Analysis and Its Anti-Inflammatory Activity. Venu Venkatarame Gowda Saralamma, et al. Evid Based Complement Alternat Med. 2019;2019:4683272. PMC6875034, Figure 6
Pathway figure: STRING analysis of integrin signaling pathways and response to wound healing pathways
